Organism: Cereibacter sphaeroides (strain ATCC 17029 / ATH 2.4.9) (Rhodobacter sphaeroides)

Sub-pathway: heme O from protoheme
Step 1 of 1: Protoheme IX farnesyltransferase, gene ctaB (Rsph17029_0475), UniProt A3PGX5, EC 2.5.1.141
  heme b + (2E,6E)-farnesyl diphosphate + H2O = Fe(II)-heme o + diphosphate [RHEA:28070]
  Location: Cell inner membrane; Multi-pass membrane protein
  Function: Converts heme B (protoheme IX) to heme O by substitution of the vinyl group on carbon 2 of heme B porphyrin ring with a hydroxyethyl farnesyl side group.
  Evidence for the pathway: by sequence model

Pathway: heme O biosynthesis (porphyrin-containing compound metabolism) in Cereibacter sphaeroides (strain ATCC 17029 / ATH 2.4.9) (Rhodobacter sphaeroides).
